T Cell Receptor Signaling (SBML model, repository sybila/biodivine-boolean-models) (part 2 of 3)

Publication: PMID 17722974

Cellular decisions are determined by complex molecular interaction networks. Large-scale signaling networks are currently being reconstructed, but the kinetic parameters and quantitative data that would allow for dynamic modeling are still scarce. Therefore, computational studies based upon the structure of these networks are of great interest. Here, a methodology relying on a logical formalism is applied to the functional analysis of the complex signaling network governing the activation of T cells via the T cell receptor, the CD4/CD8 co-receptors, and the accessory signaling receptor CD28. Our large-scale Boolean model, which comprises 94 nodes and 123 interactions and is based upon well-established qualitative knowledge from primary T cells, reveals important structural features (e.g., feedback loops and network-wide dependencies) and recapitulates the global behavior of this network for an array of published data on T cell activation in wild-type and knock-out conditions. More importantly, the model predicted unexpected signaling events after antibody-mediated perturbation of CD28 and after genetic knockout of the kinase Fyn that were subsequently experimentally validated. Finally, we show that the logical model reveals key elements and potential failure modes in network functioning and provides candidates for missing links. In summary, our large-scale logical model for T cell activation proved to be a promising in silico tool, and it inspires immunologists to ask new questions. We think that it holds valuable potential in foreseeing the effects of drugs and network modifications.

- zap70 [cytosol]: symbol S_50; initial 0; levels 0-1. zeta-chain (TCR) associated protein kinase 70kDa
- rasgrp [cytosol]: symbol S_51; initial 0; levels 0-1. RAS guanyl-releasing protein 1 UniProt ID: O95267
- Dummy [cytosol]: symbol S_52; initial 0; levels 0-1
- rsk [cytosol]: symbol S_54; initial 0; levels 0-1. RPS6KA1 = ribosomal protein S6 kinase, 90kDa, polypeptide 1 UniProt ID: Q15418 Gene Name: RPS6KA1 Gene ID: 6195 RPS6KA2 = ribosomal protein S6 kinase, 90kDa, polypeptide 2
- plcgb [cytosol]: symbol S_55; initial 0; levels 0-1. 1-phosphatidylinositol 4,5-bisphosphate phosphodiesterase gamma-1 UniProt ID: P19174 In this model, represents
- cyc1 [cytosol]: symbol S_58; initial 0; levels 0-1. Cytochrome c1, heme protein, mitochondrial UniProt ID: P08574
- jun [cytosol]: symbol S_59; initial 0; levels 0-1. Transcription factor AP-1, jun proto-oncogene UniProt ID: P05412 Gene Name: JUN Gene ID: 3725
- ikb [cytosol]: symbol S_60; initial 0; levels 0-1. Represents the inhibitor of nuclear factor kappa-B. Inhibitor of nuclear factor kappa-B kinase subunit beta UniProt ID: O14920 Gene Name:&nb
- card11 [cytosol]: symbol S_61; initial 0; levels 0-1. Caspase recruitment domain-containing protein 11 UniProt ID: Q9BXL7
- rac1r [cytosol]: symbol S_62; initial 0; levels 0-1. Ras-related C3 botulinum toxin substrate 1 UniProt ID: P63000 In this model, rac1pr represents a
- cam [cytosol]: symbol S_63; initial 0; levels 0-1. Calmodulin calcium-binding messenger protein Uniprot ID: P62158
- pag [cytosol]: symbol S_64; initial 0; levels 0-1. phosphoprotein associated with glycosphingolipid microdomains
- plcga [cytosol]: symbol S_65; initial 0; levels 0-1. 1-phosphatidylinositol 4,5-bisphosphate phosphodiesterase gamma-1 UniProt ID: P19174 In this model, represents&nb
- mek [cytosol]: symbol S_66; initial 0; levels 0-1. mitogen-activated protein kinase kinase 1 MAP2K5: UniProt Accession ID: Q13163 MAP2K6: UniProt Accession ID: P52564 MAP2K3: UniProt Accession ID: P467
- akap79 [cytosol]: symbol S_67; initial 0; levels 0-1
- ip3 [cytosol]: symbol S_68; initial 0; levels 0-1. Inositol 1,4,5-trisphosphate Gene Name: IP3 Gene ID: 24019742
- lckp2 [cytosol]: symbol S_69; initial 0; levels 0-1. This node indicates a CD28/TCR-dependent pool of lck [1]. Tyrosine-protein kinase Lck
- pdk1 [cytosol]: symbol S_70; initial 0; levels 0-1. PDK1 = pyruvate dehydrogenase kinase, isozyme 1 UniProt ID: O15530 Gene Name: PDK1
- jnk [cytosol]: symbol S_71; initial 0; levels 0-1. MAPK8 = mitogen-activated protein kinase 8 UniProt ID: P45983 Gene Name: MAPK8 Gene ID: 5599 MAPK9 = mitogen-activated protein kinase 9
- malt1 [cytosol]: symbol S_73; initial 0; levels 0-1. Mucosa-associated lymphoid tissue lymphoma translocation protein 1 UniProt ID: Q9UDY8
- rlk [cytosol]: symbol S_74; initial 0; levels 0-1. Tyrosine-protein kinase TXK Alternative name(s):
- erk [cytosol]: symbol S_75; initial 0; levels 0-1. From the paper [1]: MAPK1 = mitogen-activated protein kinase 1 UniProt ID: P28482 Gene Name: MAPK1 Gene ID: 5594 MAPK3 = mitogen-activated protein kinase 3
- ras [cytosol]: symbol S_76; initial 0; levels 0-1. Raspberry Ras-like protein 2 (RAS) UniProt ID: P04388 Gene Name: ras
- fos [cytosol]: symbol S_77; initial 0; levels 0-1. FBJ murine osteosarcoma viral oncogene homolog UniProt ID: P01100 Gene Name: FOS Gene ID: 2353
- card11a [cytosol]: symbol S_78; initial 0; levels 0-1. Complex of CARD11, CARMA1, and BCL10, which is their fully active form Caspase recruitment domain-containing protein 11, UniProt ID: Q9BXL7
- sos [cytosol]: symbol S_79; initial 0; levels 0-1. SOS1 = son of sevenless homolog 1 (Drosophila) UniProt ID: Q07889 Gene Name: SOS1
- ccblp1 [cytosol]: symbol S_80; initial 0; levels 0-1. Recommended name: E3 ubiquitin-protein ligase CBL
- ccblr [cytosol]: symbol S_81; initial 0; levels 0-1. Recommended name: E3 ubiquitin-protein ligase CBL
- ikkab [cytosol]: symbol S_82; initial 0; levels 0-1. Represents kinase subunits alpha and beta: Inhibitor of nuclear factor kappa-B kinase subunit alpha, UniProt ID: O15111 Inhibitor of nuclear factor kappa-B
- sh3bp2 [cytosol]: symbol S_83; initial 0; levels 0-1. SH3-domain binding protein 2 UniProt ID: P78314
- camk4 [cytosol]: symbol S_85; initial 0; levels 0-1. Calcium/calmodulin-dependent protein kinase type IV UniProt ID: Q16566
- pten [cytosol]: symbol S_86; initial 0; levels 0-1. PTEN = phosphatase and tensin homolog UniProt ID: P60484 Gene Name: PTEN Gene ID: 5
- ccblp2 [cytosol]: symbol S_87; initial 0; levels 0-1. Recommended name: E3 ubiquitin-protein ligase CBL
- p38 [cytosol]: symbol S_88; initial 0; levels 0-1. MAPK11 = mitogen-activated protein kinase 11 UniProt ID: Q15759 Gene Name: MAPK11
- sre [cytosol]: symbol S_89; initial 0; levels 0-1. Serum response factor UniProt ID: P1183
- pkcth [cytosol]: symbol S_90; initial 0; levels 0-1. Protein kinase C theta type UniProt ID: Q04759 Gene Name: PKC
- calcin [cytosol]: symbol S_91; initial 0; levels 0-1. Calcineurin Heterodimer composed of one catalytic subunit and one regulatory subunit.
- cabin1 [cytosol]: symbol S_93; initial 0; levels 0-1. Calcineurin-binding protein cabin-1 UniProt ID: Q9Y6J0
- cdc42 [cytosol]: symbol S_94; initial 0; levels 0-1. cell division cycle 42 (GTP binding protein, 25kDa)
- pip3 [cytosol]: symbol S_95; initial 0; levels 0-1. Phosphatidylinositol (3,4,5)-trisphosphate Molecular Formula: C
- shp1 [cytosol]: symbol S_96; initial 0; levels 0-1. Recommended name: Tyrosine-protein phosphatase non-receptor type 6
- ca [cytosol]: symbol S_97; initial 0; levels 0-1. Calcium Ion PubChem ID:
- lckp1 [cytosol]: symbol S_98; initial 0; levels 0-1. This node indicates a CD4-dependent pool of lck. [1] Tyrosine-protein kinase Lck
- gadd45 [cytosol]: symbol S_99; initial 0; levels 0-1. Growth arrest and DNA damage-inducible protein GADD45 alpha UniProt ID: P24522
- gab2 [cytosol]: symbol S_100; initial 0; levels 0-1. GRB2-associated-binding protein 2 UniProt ID: Q9UQC2

Logical rules
- cblb [cytosol]: level 1 if not (S_21 = 1); otherwise 0
   inputs: cd28 [cytosol] (inhibits)
   Cblb is deactivated by cd28 [1,2].
- dag [cytosol]: level 1 if S_65 = 1 and not (S_9 = 1); otherwise 0
   inputs: dgk [cytosol] (inhibits), plcga [cytosol] (activates)
   Plga and not dgk active dag [1,2,3].
- ship1 [cytosol]: level 1 if S_84 = 1; otherwise 0
   inputs: unknown_input2 [extracellular] (activates)
   Regulation of ship1 is not clear, thus we set an external input. Default value is 0. [1].
- pi3k [cytosol]: level 1 if S_69 = 1 and not (S_1 = 1) or S_42 = 1 and not (S_1 = 1); otherwise 0
   inputs: xx [cytosol] (activates), cblb [cytosol] (inhibits), lckp2 [cytosol] (activates)
   cblb and lckp2 are activators of pi3k and x is a negative regulator dominant over both cblb and lckp2 [1].
- p27k [cytosol]: level 1 if not (S_30 = 1); otherwise 0
   inputs: pkb [cytosol] (inhibits)
   pkb inhibits p27k [1, 2, 3].